Pathway figure: Prostanoids biosynthetic pathway
Paper: Cyclooxygenases in hepatocellular carcinoma. Melchiorre Cervello, et al. World J Gastroenterol. 2006 Aug 28;12(32):5113-5121. PMC4088007, F1
Possible Homo sapiens genes, matched automatically to the figure's text: COX5A, COX8A, CPOX, COX5B, COX6C, COX7C, COX4I1, COX4I2, COX6A1, COX6A2, COX6B1, COX6B2, COX7A1, COX7A2, COX7B, COX7B2, COX8C, PTGS1, PTGS2, PTGDS, HPGDS
